# Davutamig (USAN)
KEGG drug D12424

## Properties
  Formula: C6427H9906N1700O2030S45
  Exact mass: 144821.1605
  Mol weight: 144910.60
  Type: Peptide Bispecific antibody
  Sequence: (Heavy chain) EVQLVESGGG LVQPGTSLRL SCAASGFTFD DYAMHWVRQA PGKGLEWVSG ITWNSYNIDY ADSVKGRFTI SRDNAKNSLY LQMNSLRAED TALYYCAKDD DYSNYVYFDY WGQGTLVTVS SASTKGPSVF PLAPCSRSTS ESTAALGCLV KDYFPEPVTV SWNSGALTSG VHTFPAVLQS SGLYSLSSVV TVPSSSLGTK TYTCNVDHKP SNTKVDKRVE SKYGPPCPPC PAPEFLGGPS VFLFPPKPKD TLMISRTPEV TCVVVDVSQE DPEVQFNWYV DGVEVHNAKT KPREEQFNST YRVVSVLTVL HQDWLNGKEY KCKVSNKGLP SSIEKTISKA KGQPREPQVY TLPPSQEEMT KNQVSLTCLV KGFYPSDIAV EWESNGQPEN NYKTTPPVLD SDGSFFLYSR LTVDKSRWQE GNVFSCSVMH EALHNHYTQK SLSLSLGK (heavy chain) EVQLVESGGG LVQPGGSLRL SCAASGFIVT TNYMTWLRQA PGKGLEWVSL IYSSGHTYYA DSVKGRFTIS RHNSKNTLYL QMDSLRAEDT AVYYCASAFA ADVFDIWGQG TMVTVSSAST KGPSVFPLAP CSRSTSESTA ALGCLVKDYF PEPVTVSWNS GALTSGVHTF PAVLQSSGLY SLSSVVTVPS SSLGTKTYTC NVDHKPSNTK VDKRVESKYG PPCPPCPAPE FLGGPSVFLF PPKPKDTLMI SRTPEVTCVV VDVSQEDPEV QFNWYVDGVE VHNAKTKPRE EQFNSTYRVV SVLTVLHQDW LNGKEYKCKV SNKGLPSSIE KTISKAKGQP REPQVYTLPP SQEEMTKNQV SLTCLVKGFY PSDIAVEWES NGQPENNYKT TPPVLDSDGS FFLYSRLTVD KSRWQEGNVF SCSVMHEALH NRFTQKSLSL SPGK (Lihgt chain) DIQMTQSPSS LSASVGDRVT ITCRASQSIS SYLNWYQQKP GKAPKLLIYA ASSLQSGVPS RFSGSGSGTD FTLTISSLQP EDFATYYCQQ SYSTPPITFG QGTRLEIKRT VAAPSVFIFP PSDEQLKSGT ASVVCLLNNF YPREAKVQWK VDNALQSGNS QESVTEQDSK DSTYSLSSTL TLSKADYEKH KVYACEVTHQ GLSSPVTKSF NRGEC (Disulfide bridge: H22-H96, H135-L215, H148-H204, H227-h223, H230-h226, H262-H322, H368-H426, h22-h95, h131-L'215, h114-h200, h258-h318, h364-h422, L23-L88, L135-L195, L'23-L'88, L'135-L'195)

## Efficacy
  Antineoplastic

## Targets
  MET

## Pathways of the targets
  Ras signaling pathway (hsa04014)
  PI3K-Akt signaling pathway (hsa04151)
  Pathways in cancer (hsa05200)

## Classification
  Target-based classification of drugs > Protein kinases > Receptor tyrosine kinases (RTK) > MET family > MET

## Comment
  Biparatopic antibody

## Cross-references
  CAS: 2648058-48-2
  PubChem: 497620837
